Equation: guanosine(2922) in 27S pre-rRNA + S-adenosyl-L-methionine = 2'-O-methylguanosine(2922) in 27S pre-rRNA + S-adenosyl-L-homocysteine + H(+)
Participants:
- guanosine(2922) in 27S pre-rRNA: GENERIC:10200; reactive part GMP residue (CHEBI:74269, position 2922)
- S-adenosyl-L-methionine [S-adenosyl-L-methionine zwitterion]: CHEBI:59789; formula C15H23N6O5S, charge 1; SMILES C[S+](CC[C@H]([NH3+])C(=O)[O-])C[C@H]1O[C@@H](n2cnc3c(N)ncnc32)[C@H](O)[C@@H]1O
- 2'-O-methylguanosine(2922) in 27S pre-rRNA: GENERIC:10201; reactive part 2'-O-methylguanosine 5'-phosphate residue (CHEBI:74445, position 2922)
- S-adenosyl-L-homocysteine [S-adenosyl-L-homocysteine zwitterion]: CHEBI:57856; formula C14H20N6O5S, charge 0; SMILES Nc1ncnc2c1ncn2[C@@H]1O[C@H](CSCC[C@H]([NH3+])C(=O)[O-])[C@@H](O)[C@H]1O
- H(+) [hydron]: CHEBI:15378; formula H, charge 1; SMILES [H+]
Reaction SMILES (left to right): *O[C@H]1[C@@H](O)[C@H](N2C=NC3=C2N=C(N)NC3=O)O[C@@H]1COP(*)(=O)[O-].C[S+](CC[C@H]([NH3+])C(=O)[O-])C[C@H]1O[C@@H](N2C=NC3=C2N=CN=C3N)[C@H](O)[C@@H]1O>>*O[C@H]1[C@@H](OC)[C@H](N2C=NC3=C2N=C(N)NC3=O)O[C@@H]1COP(*)(=O)[O-].NC1=NC=NC2=C1N=CN2[C@@H]1O[C@H](CSCC[C@H]([NH3+])C(=O)[O-])[C@@H](O)[C@H]1O.[H+]
Status: approved, chemically balanced.
Specific form of: a ribonucleotide in RNA + S-adenosyl-L-methionine = a 2'-O-methylribonucleotide in RNA + S-adenosyl-L-homocysteine + H(+) (RHEA:58956)

Enzymes curated in Swiss-Prot (1 proteins, 1 organisms):
- Saccharomyces cerevisiae (strain ATCC 204508 / S288c) (Baker's yeast): SPB1 (P25582; experimental; PMID:14636587)

Literature: PMID:14636587, PMID:15546625

Enzyme classification: EC 2.1.1.167, 27S pre-rRNA (guanosine(2922)-2'-O)-methyltransferase
Gene Ontology function: GO:0062105 RNA 2'-O-methyltransferase activity
Cross-references: MetaCyc RXN-11581
Comment: Guanosine(2922) is a universally conserved position of the catalytic center of the ribosome that is essential for translation. 2'-O-methylguanosine(2922) is formed during the maturation of the 27S pre-rRNA.
Rhea entry RHEA:42724.
